Bacteriochlorophyllide-f (cpd37092) in ModelSEED biochemistry

formula C33H28MgN4O5R3, charge -1; SMILES *CC1:C2:C3:C(:C4:[N]5:C(:C:C6:C(C):C(C(C)O):C7:C:C8:C(C=O):C(CC(*)*):C9:C:C:1:[N]:3[Mg]~5(<-[N]:8:9)[N]:6:7)[C@@H](C)[C@@H]4CCC(=O)[O-])CC2=O

Synonyms: a bacteriochlorophyllide f

MetaCyc Bacteriochlorophyllide-f

Formed in:
- 7-dihydroxy-bacteriochlorophyllide-d <=> H2O + Bacteriochlorophyllide-f (rxn48148)
- H2O + 2 S-Adenosyl-L-methionine + Bacteriochlorophyllide-d <=> 2 L-Methionine + 2 H+ + 2 5'-Deoxyadenosine + Bacteriochlorophyllide-f (rxn48350)